Pathway figure: Osteoarthritis signaling
Paper: Ingenuity pathway analysis of human facet joint tissues: Insight into facet joint osteoarthritis. Chu Chen, et al. Exp Ther Med. 2020 Apr;19(4):2997-3008. PMC7086291, F4
Automatic matches of the figure's words to Homo sapiens gene names (unchecked): COL2A1, FRZB, CTNNB1, WNT16, NOS2, MMP13, ELF3, ADAMTS4, TLR4, CXCR2, SP7, SMAD1
Automatic matches of the figure's words to Mus musculus gene names (unchecked): Col2a1, Frzb, Ctnnb1, Wnt16, Nos2, Mmp13, Elf3, Adamts4, Tlr4, Cxcr2, Sp7, Smad1

Caption: Osteoarthritis signaling. A schematic network of osteoarthritis signaling modified based on ingenuity pathway analysis software. Upregulated genes were labeled in red and downregulated genes were labeled in green. GDF15, Growth Differentiation Factor 15; WNT16, Wnt Family Member 16; Frizzled, frizzled gene family; S100A9, S100 Calcium Binding Protein A9; S100A8, S100 Calcium Binding Protein A8; IL8, Interleukin 8; IL1R, Interleukin 1 Receptor Type 1; TGFB3, Transforming Growth Factor Beta 3; SOX9, SRY-Box Transcription Factor 9; TCF/LEF, Transcription Factor/Lymphoid Enhancer Binding Factor; SP7, Sp7 Transcription Factor; COL2A1, Collagen Type II Alpha 1 Chain; ADAMTS4, ADAM Metallopeptidase With Thrombospondin Type 1 Motif 4.
